Organism: Homo sapiens

Steps in order:

Reaction 1: N-acetyl-beta-D-glucosamine + ATP → N-acetyl-D-glucosamine-6-phosphate + ADP + H+
Inputs: ATP + N-acetyl-beta-D-glucosamine
Outputs: ADP + H+ + N-acetyl-D-glucosamine-6-phosphate
Location: cytosol
Enzyme or catalyst: N-acetyl-D-glucosamine kinase (NAGK) (EC 2.7.1.59)
Followed by: step 2

Reaction 2: N-acetyl-D-glucosamine-6-phosphate + H2O → D-glucosamine-6-phosphate + acetate
Inputs: H2O + N-acetyl-D-glucosamine-6-phosphate
Outputs: acetate + D-glucosamine-6-phosphate
Location: cytosol
Enzyme or catalyst: Putative N-acetylglucosamine-6-phosphate deacetylase (AMDHD2) [membrane] (EC 3.5.1.25)
Followed by: step 3

Reaction 3: D-glucosamine-6-phosphate + H2O ↔ ammonia + D-fructose 6-phosphate + H+
Inputs: H2O + D-glucosamine-6-phosphate
Outputs: ammonia + H+ + D-fructose 6-phosphate
Reversible.
Location: cytosol
Enzyme or catalyst: Glucosamine-6-phosphate isomerase 1 (GNPDA1) | Glucosamine-6-phosphate isomerase 2 (GNPDA2) (EC 3.5.99.6)

Members (4): AMDHD2, GNPDA1, GNPDA2, NAGK

Name of the pathway: N-acetylglucosamine degradation II
HumanCyc (Pathway Commons 12) PWY-6517